MNXR133329: aldose 1-dehydrogenase (NAD(+))

Reaction: NADH + D-glucono-1,5-lactone = 2-Deoxy-D-glucose + NAD(+)
Not balanced or not checked.
Compounds:
- NADH (MNXM10; chebi:57945), C21H27N7O14P2, charge -2, SMILES NC(=O)C1=CN([C@@H]2O[C@H](COP(=O)([O-])OP(=O)([O-])OC[C@H]3O[C@@H](N4C=NC5=C4N=CN=C5N)[C@H](O)[C@@H]3O)[C@@H](O)[C@H]2O)C=CC1
- D-glucono-1,5-lactone (MNXM1369177; chebi:16217), C6H10O6, charge 0, SMILES O=C1O[C@H](CO)[C@@H](O)[C@H](O)[C@H]1O
- 2-Deoxy-D-glucose (MNXM1364319; sabiorkM:1609), C6H12O5, charge 0, SMILES OC[C@H]1O[C@@H](O)C[C@@H](O)[C@@H]1O
- NAD(+) (MNXM8; chebi:57540), C21H26N7O14P2, charge -1, SMILES NC(=O)C1=CC=C[N+]([C@@H]2O[C@H](COP(=O)([O-])OP(=O)([O-])OC[C@H]3O[C@@H](N4C=NC5=C4N=CN=C5N)[C@H](O)[C@@H]3O)[C@@H](O)[C@H]2O)=C1
EC numbers: 1.1.1.121 (aldose 1-dehydrogenase (NAD(+)))

The same reaction in each source database:
- SABIO-RK 7258: NAD+ + 2-Deoxy-D-glucose = NADH + H+ + D-Aldonolactone
